MNXR108316: taxifolin,NADH:oxygen oxidoreductase (8-hydroxylating)

Reaction: NADH (MNXM10) + (2R,3R)-dihydroquercetin (MNXM1370060) + H(+) (MNXM1) + O2 (MNXM735438) = (2R,3R)-2,3-dihydrogossypetin (MNXM732591) + NAD(+) (MNXM8) + H2O (WATER)
Mass and charge balanced.
Compounds:
- NADH (MNXM10; chebi:57945), C21H27N7O14P2, charge -2, SMILES NC(=O)C1=CN([C@@H]2O[C@H](COP(=O)([O-])OP(=O)([O-])OC[C@H]3O[C@@H](N4C=NC5=C4N=CN=C5N)[C@H](O)[C@@H]3O)[C@@H](O)[C@H]2O)C=CC1
- (2R,3R)-dihydroquercetin (MNXM1370060; chebi:17948), C15H12O7, charge 0, SMILES O=C1C2=C(O)C=C(O)C=C2O[C@H](C2=CC=C(O)C(O)=C2)[C@H]1O
- H(+) (MNXM1; mnx:PROTON), H, charge 1, SMILES [H+]
- O2 (MNXM735438; chebi:15379), O2, charge 0, SMILES O=O
- (2R,3R)-2,3-dihydrogossypetin (MNXM732591; chebi:16965), C15H12O8, charge 0, SMILES O=C1C2=C(O[C@H](C3=CC=C(O)C(O)=C3)[C@H]1O)C(O)=C(O)C=C2O
- NAD(+) (MNXM8; chebi:57540), C21H26N7O14P2, charge -1, SMILES NC(=O)C1=CC=C[N+]([C@@H]2O[C@H](COP(=O)([O-])OP(=O)([O-])OC[C@H]3O[C@@H](N4C=NC5=C4N=CN=C5N)[C@H](O)[C@@H]3O)[C@@H](O)[C@H]2O)=C1
- H2O (WATER; mnx:WATER), H2O, charge 0, SMILES [H]O[H]
EC numbers: 1.14.13.19 (taxifolin 8-monooxygenase)

The same reaction in each source database:
- KEGG R03637 (taxifolin,NADH:oxygen oxidoreductase (8-hydroxylating)): Taxifolin + Oxygen + NADH + H+ <=> 2,3-Dihydrogossypetin + NAD+ + H2O
- Rhea 20385: (2R,3R)-dihydroquercetin + NADH + O2 + H(+) = (2R,3R)-2,3-dihydrogossypetin + NAD(+) + H2O
- ModelSEED rxn02599 (taxifolin,NADH:oxygen oxidoreductase (8-hydroxylating); R03637; taxifolin 8-monooxygenase; taxifolin hydroxylase; taxifolin,NAD(P)H:oxygen oxidoreductase (8-hydroxylating)): NADH + O2 + H+ + Taxifolin = H2O + NAD + 2,3-Dihydrogossypetin
